Automatic matches of the figure's words to Homo sapiens gene names (unchecked): HOXA10, HOXA11, FOXA2, FKBP4, WNK3, EGF, TOB1, PGRMC1, PGRMC2

Caption: Epigenetic contributions to P4 signaling in the context of P4 resistance in endometriosis: normal eutopic endometrium vs endometrial tissues from women with endometriosis (see main text for details). DNAm – DNA methylation; EGF – epidermal growth factor; EMX2 – homeobox protein EMX2 (Empty Spiracles Homeobox 2); FKBP4 – FK506-binding protein 4, target transcript of miRNA-29c; FOXA2, FOXO1A – transcription factors; HOXA1, HOXA11 – homeobox proteins; IGFBP-1 – insulin-like growth factor binding protein 1; MEK/ERK – the Ras/Raf/MEK/extracellular signal-regulated kinase (ERK) signaling pathway; MIG6 – mitogen inducible gene 6; MMP – matrix metalloproteinase; P4 – progesterone; PGRMC1, PGRMC2 – progesterone receptor membrane components 1 and 2, respectively; PR-A, PR-B, mPRs – progesterone receptors: A, B and membrane-bound, respectively
Paper: Estrogen- and Progesterone (P4)-Mediated Epigenetic Modifications of Endometrial Stromal Cells (EnSCs) and/or Mesenchymal Stem/Stromal Cells (MSCs) in the Etiopathogenesis of Endometriosis. Dariusz Szukiewicz, et al. Stem Cell Rev Rep. 2021;17(4):1174-1193. PMC8316205, F5
Pathway figure: Estrogen- and Progesterone (P4)-Mediated Epigenetic Modifications of Endometrial Stromal Cells (EnSCs) and/or Mesenchymal Stem/Stromal Cells (MSCs) in the Etiopathogenesis of Endometriosis
